Compound: (3R)-3-Hydroxy-4-oxobutanoate
KEGG compound C21761

[Properties]
* Formula: C4H6O4
* Exact mass: 118.0266
* Mol weight: 118.088

[Reactions]
* L-Carnitine + NADH + H+ + Oxygen <=> (3R)-3-Hydroxy-4-oxobutanoate + Trimethylamine + NAD+ + H2O (R11875, EC 1.14.13.239)
* L-Carnitine + NADPH + H+ + Oxygen <=> (3R)-3-Hydroxy-4-oxobutanoate + Trimethylamine + NADP+ + H2O (R11911, EC 1.14.13.239)

[Cross-references]
* PubChem: 354339111
